The RT2 Profiler Array gene expression data using Ingenuity Pathway Analysis (IPA) software
Transcriptional Innate Immune Response of the Developing Chicken Embryo to Newcastle Disease Virus Infection. Megan A. Schilling, et al. Front Genet. 2018;9:61. PMC5835104, F2

Pathway analysis of the RT2 Profiler Array gene expression data using Ingenuity Pathway Analysis (IPA) software. The red colored circles represent relative increases in expression of that gene in the infected chicken embryo lung tissues versus control and green circles represent downregulation. Dashed lines indicate direct relationships and solid lines indicate indirect relationships. The blue lines represent inhibition, orange represents activation, and yellow represents inconsistent findings with downstream molecules. (A) Networks associated with diseases and functions of the differentially expressed genes from the profiler array (Infectious Diseases, Cell-mediated Immune Responses, Lymphoid Tissue Development, and Organismal Injury) were mapped together. (B) The six highly upregulated and interconnected genes (Mx1, CCL5, TLR3, STAT1, IL-8, and IRF1) from the array were selected for future analysis. (C) Filtering of the data to include only these six genes revealed diseases and functions relevant to NDV infection, including NDV infection, Paramyxovirus replication, RNA virus infection and replication, susceptibility to infection, lung infection, Measles virus infection and replication, and Influenza A virus infection (all p-values < 0.0001).

Candidate Homo sapiens genes, from OCR of the figure and alias matching: JUN, CSF2, STAT1, MX1, IFIH1, TLR3, CCL5, IL1B, TLR7, IRF1, CCL4, NFKBIA, TLR6, TRAF6
